Organism: Methanosarcina barkeri (strain Fusaro / DSM 804)

Sub-pathway: L-seryl-tRNA(Sec) from L-serine and tRNA(Sec)
Step 1 of 1: Serine--tRNA ligase, gene serS1 (Mbar_A0541), UniProt Q46F20, EC 6.1.1.11
  tRNA(Ser) + L-serine + ATP = L-seryl-tRNA(Ser) + AMP + diphosphate + H(+) [RHEA:12292]
  tRNA(Sec) + L-serine + ATP = L-seryl-tRNA(Sec) + AMP + diphosphate + H(+) [RHEA:42580]
  Location: Cytoplasm
  Function: Catalyzes the attachment of serine to tRNA(Ser). Is also able to aminoacylate tRNA(Sec) with serine, to form the misacylated tRNA L-seryl-tRNA(Sec), which will be further converted into selenocysteinyl-tRNA(Sec).
Step 1 of 1: Type-2 serine--tRNA ligase, gene serS2 (Mbar_A2126), UniProt Q46AN5, EC 6.1.1.11
  tRNA(Ser) + L-serine + ATP = L-seryl-tRNA(Ser) + AMP + diphosphate + H(+) [RHEA:12292]
  tRNA(Sec) + L-serine + ATP = L-seryl-tRNA(Sec) + AMP + diphosphate + H(+) [RHEA:42580]
  Cofactors: Zn(2+), Mg(2+)
  Regulation: Inhibited by serinamide, unlike type-1 M.barkeri SerRS.
  Location: Cytoplasm
  Function: Catalyzes the attachment of serine to tRNA(Ser). Is also probably able to aminoacylate tRNA(Sec) with serine, to form the misacylated tRNA L-seryl-tRNA(Sec), which will be further converted into selenocysteinyl-tRNA(Sec).

Pathway: selenocysteinyl-tRNA(Sec) biosynthesis (aminoacyl-trna biosynthesis) in Methanosarcina barkeri (strain Fusaro / DSM 804).
